One subsystem of iDPM21RW: Model of Dolosigranulum pigrum 83VPs KB5 (BioModels MODEL2012220003), a genome-scale metabolic model of Dolosigranulum pigrum: 2 reactions.

- S-Adenosyl-L-methionine + H+ -> S-Adenosylmethioninamine + CO2 in the cytosol. Adenosylmethionine decarboxylase (EC 4.1.1.50), no gene assigned.
- S-Adenosylmethioninamine + Putrescine -> 5-Methylthioadenosine + H+ + Spermidine in the cytosol. Spermidine synthase (EC 2.5.1.16), no gene assigned.

Subsystem: Arginine and proline metabolism - Dolosigranulum pigrum